Asmt (MGI:MGI:96090)
GO-CAM causal activity model. Organism: Mus musculus.

Annotated activities:
- Asmt has acetylserotonin O-methyltransferase activity [mutant phenotype: PMID 3941912]
- Asmt acts causally upstream of or within melatonin biosynthetic process [direct assay: PMID 20308563]
- Asmt acts causally upstream of or within negative regulation of male gonad development [mutant phenotype: PMID 20308563]